B4GALT2, UDP-Gal:betaGlcNAc beta 1,4- galactosyltransferase, polypeptide 2 (Homo sapiens)
============================================================

Lipid-related gene in the LIPID MAPS Proteome Database (LMP002947). Gene ID 8704. UniProt O60909.

Synonyms: B4Gal-T2; B4Gal-T3; beta4Gal-T2
Map Location: 1p34-p33
EC Number: 2.4.1.-
Summary: This gene is one of seven beta-1,4-galactosyltransferase (beta4GalT) genes. They encode type II membrane-bound glycoproteins that appear to have exclusive specificity for the donor substrate UDP-galactose; all transfer galactose in a beta1,4 linkage to similar acceptor sugars: GlcNAc, Glc, and Xyl. Each beta4GalT has a distinct function in the biosynthesis of different glycoconjugates and saccharide structures. As type II membrane proteins, they have an N-terminal hydrophobic signal sequence that directs the protein to the Golgi apparatus and which then remains uncleaved to function as a transmembrane anchor. By sequence similarity, the beta4GalTs form four groups: beta4GalT1 and beta4GalT2, beta4GalT3 and beta4GalT4, beta4GalT5 and beta4GalT6, and beta4GalT7. The enzyme encoded by this gene synthesizes N-acetyllactosamine in glycolipids and glycoproteins. Its substrate specificity is affected by alpha-lactalbumin but it is not expressed in lactating mammary tissue. Three transcript variants encoding two different isoforms have been found for this gene. [provided by RefSeq, Jul 2011]
Biophysicochemical Properties: Kinetic parameters: KM=71 uM for GlcNAc-B-S-pNP ;
Catalytic Activity: UDP-alpha-D-galactose + D-glucose = UDP + lactose.
Catalytic Activity: UDP-alpha-D-galactose + N-acetyl-beta-D- glucosaminylglycopeptide = UDP + beta-D-galactosyl-(1->4)-N- acetyl-beta-D-glucosaminylglycopeptide.
Catalytic Activity: UDP-alpha-D-galactose + N-acetyl-D-glucosamine = UDP + N-acetyllactosamine.
Cofactor: Name=Mn(2+); Xref=ChEBI
Function: Responsible for the synthesis of complex-type N-linked oligosaccharides in many glycoproteins as well as the carbohydrate moieties of glycolipids. Can produce lactose.
Pathway: Protein modification; protein glycosylation.
Similarity: Belongs to the glycosyltransferase 7 family.
Subcellular Location: Golgi apparatus, Golgi stack membrane; Single-pass type II membrane protein. Note=Trans cisternae of Golgi stack.
Tissue Specificity: Weakly expressed in various tissues. Highest expression in prostate, testis, ovary, intestine, muscle, and in fetal brain.
KEGG pathways: Glycosaminoglycan biosynthesis - keratan sulfate; N-Glycan biosynthesis; Other types of O-glycan biosynthesis
Reactome pathways: Keratan sulfate biosynthesis
GO function: beta-N-acetylglucosaminylglycopeptide beta-1,4-galactosyltransferase activity (IEA); galactosyltransferase activity (TAS); lactose synthase activity (IEA); metal ion binding (IEA); N-acetyllactosamine synthase activity (IEA)
GO process: carbohydrate metabolic process (TAS); cellular protein metabolic process (TAS); glycosaminoglycan metabolic process (TAS); keratan sulfate biosynthetic process (TAS); keratan sulfate metabolic process (TAS); post-translational protein modification (TAS); protein N-linked glycosylation via asparagine (TAS); small molecule metabolic process (TAS)
GO component: Golgi membrane (TAS); integral component of membrane (IEA)
Domains: Beta-1,4-galactosyltransferase; Galactosyltransferase, C-terminal; Galactosyltransferase, N-terminal; Nucleotide-diphospho-sugar transferases